SMARCA5 (SWI/SNF related, matrix associated, actin dependent regulator of chromatin, subfamily a, member 5)
Signalling relations curated in SPIKE. Organism: Homo sapiens.

Member of: WICH (complex); NorC (complex)
Interacts with: GRB2 (Y2H) [PMID 17145710]; SATB1 (IP) [PMID 16189514]; BAZ1B (Y2H) [PMID 16514417, 17145710]; H4C15 (IP) [PMID 16917504]; POLR1B (Y2H) [PMID 17145710]; BAZ1A (Y2H) [PMID 17145710]; RSF1 (Y2H) [PMID 12972596, 17145710, 20923775]; MYO1A [PMID 16514417]; DBP [PMID 15140983]; HDAC2 [PMID 15775975]; CHRAC1 (IP) [PMID 16189514]